Relations of Homo sapiens lithocholic acid in Comparative Toxicogenomics Database, through Pathway Commons

lithocholic acid is used to produce hyodeoxycholic acid; ursodeoxycholic acid.